Pyrimethanil: biotransformation pathway (enviPath, EAWAG-SOIL)

The metabolic pathway of Pyrimethanil under aerobic and anaerobic conditions was identical in all soils tested. Metabolism starts with the biotic cleavage of the unsubstituted phenyl ring to 2-Amino-4,6-dimethylpyrimidine as the predominant metabolite. No intermediates were detectable and relative high 14CO2 evolution was shown from this label position. Only minor side reactions to two nitro-substituted derivatives and minute amount of one N- oxide could be observed. N-hydroxylation of the amine as another minor side reaction leads to 2-Hydroxy-4,6-dimethylpyrimidine. It is suggested that the majority of the aminopyrimidine directly forms irreversible bonds with the soil organic matter (non extractable residues). Finally, as part of the metabolic turnover of the organic soil material, the bound residues are completely mineralised to CO2. Some of the aminopyrimidine must be mineralised also directly because the CO2 evolution from this part of the molecule was also high.